alpha-pinene (part 11 of 25)
Homo sapiens, Comparative Toxicogenomics Database, MeSH C005451

- [Acrolein co-treated with methacrylaldehyde co-treated with alpha-pinene co-treated with Ozone] results in increased oxidation of ITGA6 mRNA (PMID 32699268)
- [Air Pollutants results in increased abundance of [Acrolein co-treated with methacrylaldehyde co-treated with alpha-pinene co-treated with Ozone]] which results in increased oxidation of ITGA6 mRNA (PMID 32699268)
- [Acrolein co-treated with methacrylaldehyde co-treated with alpha-pinene co-treated with Ozone] results in decreased expression of and results in increased oxidation of ITGAV mRNA (PMID 32699268)
- [Air Pollutants results in increased abundance of [Acrolein co-treated with methacrylaldehyde co-treated with alpha-pinene co-treated with Ozone]] which results in decreased expression of and results in increased oxidation of ITGAV mRNA (PMID 32699268)
- [Acrolein co-treated with methacrylaldehyde co-treated with alpha-pinene co-treated with Ozone] results in increased oxidation of ITGB2 mRNA (PMID 32699268)
- [Air Pollutants results in increased abundance of [Acrolein co-treated with methacrylaldehyde co-treated with alpha-pinene co-treated with Ozone]] which results in increased oxidation of ITGB2 mRNA (PMID 32699268)
- [Acrolein co-treated with methacrylaldehyde co-treated with alpha-pinene co-treated with Ozone] results in increased oxidation of ITGB4 mRNA (PMID 32699268)
- [Air Pollutants results in increased abundance of [Acrolein co-treated with methacrylaldehyde co-treated with alpha-pinene co-treated with Ozone]] which results in increased oxidation of ITGB4 mRNA (PMID 32699268)
- [Acrolein co-treated with methacrylaldehyde co-treated with alpha-pinene co-treated with Ozone] results in increased oxidation of ITGB5 mRNA (PMID 32699268)
- [Air Pollutants results in increased abundance of [Acrolein co-treated with methacrylaldehyde co-treated with alpha-pinene co-treated with Ozone]] which results in increased oxidation of ITGB5 mRNA (PMID 32699268)
- [Acrolein co-treated with methacrylaldehyde co-treated with alpha-pinene co-treated with Ozone] results in decreased expression of ITGB8 mRNA (PMID 32699268)
- [Air Pollutants results in increased abundance of [Acrolein co-treated with methacrylaldehyde co-treated with alpha-pinene co-treated with Ozone]] which results in decreased expression of ITGB8 mRNA (PMID 32699268)
- [Acrolein co-treated with methacrylaldehyde co-treated with alpha-pinene co-treated with Ozone] results in decreased expression of ITPKB mRNA (PMID 32699268)
- [Air Pollutants results in increased abundance of [Acrolein co-treated with methacrylaldehyde co-treated with alpha-pinene co-treated with Ozone]] which results in decreased expression of ITPKB mRNA (PMID 32699268)
- [Acrolein co-treated with methacrylaldehyde co-treated with alpha-pinene co-treated with Ozone] results in decreased expression of ITPRIP mRNA (PMID 32699268)
- [Air Pollutants results in increased abundance of [Acrolein co-treated with methacrylaldehyde co-treated with alpha-pinene co-treated with Ozone]] which results in decreased expression of ITPRIP mRNA (PMID 32699268)
- [Acrolein co-treated with methacrylaldehyde co-treated with alpha-pinene co-treated with Ozone] results in decreased expression of ITPRIPL2 mRNA (PMID 32699268)
- [Air Pollutants results in increased abundance of [Acrolein co-treated with methacrylaldehyde co-treated with alpha-pinene co-treated with Ozone]] which results in decreased expression of ITPRIPL2 mRNA (PMID 32699268)
- [Acrolein co-treated with methacrylaldehyde co-treated with alpha-pinene co-treated with Ozone] results in decreased expression of JAG1 mRNA (PMID 32699268)
- [Air Pollutants results in increased abundance of [Acrolein co-treated with methacrylaldehyde co-treated with alpha-pinene co-treated with Ozone]] which results in decreased expression of JAG1 mRNA (PMID 32699268)
- [Acrolein co-treated with methacrylaldehyde co-treated with alpha-pinene co-treated with Ozone] results in increased oxidation of JMJD6 mRNA (PMID 32699268)
- [Air Pollutants results in increased abundance of [Acrolein co-treated with methacrylaldehyde co-treated with alpha-pinene co-treated with Ozone]] which results in increased oxidation of JMJD6 mRNA (PMID 32699268)
- [Acrolein co-treated with methacrylaldehyde co-treated with alpha-pinene co-treated with Ozone] results in increased oxidation of JRK mRNA (PMID 32699268)
- [Air Pollutants results in increased abundance of [Acrolein co-treated with methacrylaldehyde co-treated with alpha-pinene co-treated with Ozone]] which results in increased oxidation of JRK mRNA (PMID 32699268)
- [Acrolein co-treated with methacrylaldehyde co-treated with alpha-pinene co-treated with Ozone] results in decreased expression of JUN mRNA (PMID 32699268)
- [Air Pollutants results in increased abundance of [Acrolein co-treated with methacrylaldehyde co-treated with alpha-pinene co-treated with Ozone]] which results in decreased expression of JUN mRNA (PMID 32699268)
- [Acrolein co-treated with methacrylaldehyde co-treated with alpha-pinene co-treated with Ozone] results in decreased expression of KANK2 mRNA (PMID 32699268)
- [Air Pollutants results in increased abundance of [Acrolein co-treated with methacrylaldehyde co-treated with alpha-pinene co-treated with Ozone]] which results in decreased expression of KANK2 mRNA (PMID 32699268)
- [Acrolein co-treated with methacrylaldehyde co-treated with alpha-pinene co-treated with Ozone] results in decreased expression of KANSL2 mRNA (PMID 32699268)
- [Air Pollutants results in increased abundance of [Acrolein co-treated with methacrylaldehyde co-treated with alpha-pinene co-treated with Ozone]] which results in decreased expression of KANSL2 mRNA (PMID 32699268)
- [Acrolein co-treated with methacrylaldehyde co-treated with alpha-pinene co-treated with Ozone] results in increased oxidation of KAT5 mRNA (PMID 32699268)
- [Air Pollutants results in increased abundance of [Acrolein co-treated with methacrylaldehyde co-treated with alpha-pinene co-treated with Ozone]] which results in increased oxidation of KAT5 mRNA (PMID 32699268)
- [Acrolein co-treated with methacrylaldehyde co-treated with alpha-pinene co-treated with Ozone] results in decreased expression of and results in increased oxidation of KAT6A mRNA (PMID 32699268)
- [Air Pollutants results in increased abundance of [Acrolein co-treated with methacrylaldehyde co-treated with alpha-pinene co-treated with Ozone]] which results in decreased expression of and results in increased oxidation of KAT6A mRNA (PMID 32699268)
- [Acrolein co-treated with methacrylaldehyde co-treated with alpha-pinene co-treated with Ozone] results in decreased expression of KAT7 mRNA (PMID 32699268)
- [Air Pollutants results in increased abundance of [Acrolein co-treated with methacrylaldehyde co-treated with alpha-pinene co-treated with Ozone]] which results in decreased expression of KAT7 mRNA (PMID 32699268)
- [Acrolein co-treated with methacrylaldehyde co-treated with alpha-pinene co-treated with Ozone] results in decreased expression of KBTBD8 mRNA (PMID 32699268)
- [Air Pollutants results in increased abundance of [Acrolein co-treated with methacrylaldehyde co-treated with alpha-pinene co-treated with Ozone]] which results in decreased expression of KBTBD8 mRNA (PMID 32699268)
- [Acrolein co-treated with methacrylaldehyde co-treated with alpha-pinene co-treated with Ozone] results in decreased expression of KCNQ1OT1 mRNA (PMID 32699268)
- [Air Pollutants results in increased abundance of [Acrolein co-treated with methacrylaldehyde co-treated with alpha-pinene co-treated with Ozone]] which results in decreased expression of KCNQ1OT1 mRNA (PMID 32699268)
- [Acrolein co-treated with methacrylaldehyde co-treated with alpha-pinene co-treated with Ozone] results in increased oxidation of KCTD10 mRNA (PMID 32699268)
- [Air Pollutants results in increased abundance of [Acrolein co-treated with methacrylaldehyde co-treated with alpha-pinene co-treated with Ozone]] which results in increased oxidation of KCTD10 mRNA (PMID 32699268)
- [Acrolein co-treated with methacrylaldehyde co-treated with alpha-pinene co-treated with Ozone] results in increased oxidation of KCTD17 mRNA (PMID 32699268)
- [Air Pollutants results in increased abundance of [Acrolein co-treated with methacrylaldehyde co-treated with alpha-pinene co-treated with Ozone]] which results in increased oxidation of KCTD17 mRNA (PMID 32699268)
- [Acrolein co-treated with methacrylaldehyde co-treated with alpha-pinene co-treated with Ozone] results in increased expression of KCTD20 mRNA (PMID 32699268)
- [Air Pollutants results in increased abundance of [Acrolein co-treated with methacrylaldehyde co-treated with alpha-pinene co-treated with Ozone]] which results in increased expression of KCTD20 mRNA (PMID 32699268)
- [Acrolein co-treated with methacrylaldehyde co-treated with alpha-pinene co-treated with Ozone] results in increased oxidation of KCTD5 mRNA (PMID 32699268)
- [Air Pollutants results in increased abundance of [Acrolein co-treated with methacrylaldehyde co-treated with alpha-pinene co-treated with Ozone]] which results in increased oxidation of KCTD5 mRNA (PMID 32699268)
- [Acrolein co-treated with methacrylaldehyde co-treated with alpha-pinene co-treated with Ozone] results in increased oxidation of KCTD9 mRNA (PMID 32699268)
- [Air Pollutants results in increased abundance of [Acrolein co-treated with methacrylaldehyde co-treated with alpha-pinene co-treated with Ozone]] which results in increased oxidation of KCTD9 mRNA (PMID 32699268)
- [Acrolein co-treated with methacrylaldehyde co-treated with alpha-pinene co-treated with Ozone] results in increased oxidation of KDELR1 mRNA (PMID 32699268)
- [Air Pollutants results in increased abundance of [Acrolein co-treated with methacrylaldehyde co-treated with alpha-pinene co-treated with Ozone]] which results in increased oxidation of KDELR1 mRNA (PMID 32699268)
- [Acrolein co-treated with methacrylaldehyde co-treated with alpha-pinene co-treated with Ozone] results in decreased expression of KDM2A mRNA (PMID 32699268)
- [Air Pollutants results in increased abundance of [Acrolein co-treated with methacrylaldehyde co-treated with alpha-pinene co-treated with Ozone]] which results in decreased expression of KDM2A mRNA (PMID 32699268)
- [Acrolein co-treated with methacrylaldehyde co-treated with alpha-pinene co-treated with Ozone] results in increased oxidation of KDM4C mRNA (PMID 32699268)
- [Air Pollutants results in increased abundance of [Acrolein co-treated with methacrylaldehyde co-treated with alpha-pinene co-treated with Ozone]] which results in increased oxidation of KDM4C mRNA (PMID 32699268)
- [Acrolein co-treated with methacrylaldehyde co-treated with alpha-pinene co-treated with Ozone] results in increased oxidation of KDM5D mRNA (PMID 32699268)
- [Air Pollutants results in increased abundance of [Acrolein co-treated with methacrylaldehyde co-treated with alpha-pinene co-treated with Ozone]] which results in increased oxidation of KDM5D mRNA (PMID 32699268)
- [Acrolein co-treated with methacrylaldehyde co-treated with alpha-pinene co-treated with Ozone] results in increased oxidation of KHDC4 mRNA (PMID 32699268)
- [Air Pollutants results in increased abundance of [Acrolein co-treated with methacrylaldehyde co-treated with alpha-pinene co-treated with Ozone]] which results in increased oxidation of KHDC4 mRNA (PMID 32699268)
- [Acrolein co-treated with methacrylaldehyde co-treated with alpha-pinene co-treated with Ozone] results in increased oxidation of KHNYN mRNA (PMID 32699268)
- [Air Pollutants results in increased abundance of [Acrolein co-treated with methacrylaldehyde co-treated with alpha-pinene co-treated with Ozone]] which results in increased oxidation of KHNYN mRNA (PMID 32699268)
- [Acrolein co-treated with methacrylaldehyde co-treated with alpha-pinene co-treated with Ozone] results in increased oxidation of KIAA0753 mRNA (PMID 32699268)
- [Air Pollutants results in increased abundance of [Acrolein co-treated with methacrylaldehyde co-treated with alpha-pinene co-treated with Ozone]] which results in increased oxidation of KIAA0753 mRNA (PMID 32699268)
- [Acrolein co-treated with methacrylaldehyde co-treated with alpha-pinene co-treated with Ozone] results in increased oxidation of KIAA0930 mRNA (PMID 32699268)
- [Air Pollutants results in increased abundance of [Acrolein co-treated with methacrylaldehyde co-treated with alpha-pinene co-treated with Ozone]] which results in increased oxidation of KIAA0930 mRNA (PMID 32699268)
- [Acrolein co-treated with methacrylaldehyde co-treated with alpha-pinene co-treated with Ozone] results in increased oxidation of KIAA1191 mRNA (PMID 32699268)
- [Air Pollutants results in increased abundance of [Acrolein co-treated with methacrylaldehyde co-treated with alpha-pinene co-treated with Ozone]] which results in increased oxidation of KIAA1191 mRNA (PMID 32699268)
- [Acrolein co-treated with methacrylaldehyde co-treated with alpha-pinene co-treated with Ozone] results in decreased expression of KIAA1671 mRNA (PMID 32699268)
- [Air Pollutants results in increased abundance of [Acrolein co-treated with methacrylaldehyde co-treated with alpha-pinene co-treated with Ozone]] which results in decreased expression of KIAA1671 mRNA (PMID 32699268)
- [Acrolein co-treated with methacrylaldehyde co-treated with alpha-pinene co-treated with Ozone] results in increased oxidation of KIAA2013 mRNA (PMID 32699268)
- [Air Pollutants results in increased abundance of [Acrolein co-treated with methacrylaldehyde co-treated with alpha-pinene co-treated with Ozone]] which results in increased oxidation of KIAA2013 mRNA (PMID 32699268)
- [Acrolein co-treated with methacrylaldehyde co-treated with alpha-pinene co-treated with Ozone] results in increased oxidation of KIDINS220 mRNA (PMID 32699268)
- [Air Pollutants results in increased abundance of [Acrolein co-treated with methacrylaldehyde co-treated with alpha-pinene co-treated with Ozone]] which results in increased oxidation of KIDINS220 mRNA (PMID 32699268)
- [Acrolein co-treated with methacrylaldehyde co-treated with alpha-pinene co-treated with Ozone] results in decreased expression of and results in increased oxidation of KIF13A mRNA (PMID 32699268)
- [Air Pollutants results in increased abundance of [Acrolein co-treated with methacrylaldehyde co-treated with alpha-pinene co-treated with Ozone]] which results in decreased expression of and results in increased oxidation of KIF13A mRNA (PMID 32699268)
- [Acrolein co-treated with methacrylaldehyde co-treated with alpha-pinene co-treated with Ozone] results in increased oxidation of KIF18B mRNA (PMID 32699268)
- [Air Pollutants results in increased abundance of [Acrolein co-treated with methacrylaldehyde co-treated with alpha-pinene co-treated with Ozone]] which results in increased oxidation of KIF18B mRNA (PMID 32699268)
- [Acrolein co-treated with methacrylaldehyde co-treated with alpha-pinene co-treated with Ozone] results in decreased expression of KIF23 mRNA (PMID 32699268)
- [Air Pollutants results in increased abundance of [Acrolein co-treated with methacrylaldehyde co-treated with alpha-pinene co-treated with Ozone]] which results in decreased expression of KIF23 mRNA (PMID 32699268)
- [Acrolein co-treated with methacrylaldehyde co-treated with alpha-pinene co-treated with Ozone] results in increased oxidation of KIF2A mRNA (PMID 32699268)
- [Air Pollutants results in increased abundance of [Acrolein co-treated with methacrylaldehyde co-treated with alpha-pinene co-treated with Ozone]] which results in increased oxidation of KIF2A mRNA (PMID 32699268)
- [Acrolein co-treated with methacrylaldehyde co-treated with alpha-pinene co-treated with Ozone] results in increased oxidation of KIFBP mRNA (PMID 32699268)
- [Air Pollutants results in increased abundance of [Acrolein co-treated with methacrylaldehyde co-treated with alpha-pinene co-treated with Ozone]] which results in increased oxidation of KIFBP mRNA (PMID 32699268)
- [Acrolein co-treated with methacrylaldehyde co-treated with alpha-pinene co-treated with Ozone] results in increased oxidation of KIZ mRNA (PMID 32699268)
- [Air Pollutants results in increased abundance of [Acrolein co-treated with methacrylaldehyde co-treated with alpha-pinene co-treated with Ozone]] which results in increased oxidation of KIZ mRNA (PMID 32699268)
- [Acrolein co-treated with methacrylaldehyde co-treated with alpha-pinene co-treated with Ozone] results in increased oxidation of KLC1 mRNA (PMID 32699268)
- [Air Pollutants results in increased abundance of [Acrolein co-treated with methacrylaldehyde co-treated with alpha-pinene co-treated with Ozone]] which results in increased oxidation of KLC1 mRNA (PMID 32699268)
- [Acrolein co-treated with methacrylaldehyde co-treated with alpha-pinene co-treated with Ozone] results in increased oxidation of KLF16 mRNA (PMID 32699268)
- [Air Pollutants results in increased abundance of [Acrolein co-treated with methacrylaldehyde co-treated with alpha-pinene co-treated with Ozone]] which results in increased oxidation of KLF16 mRNA (PMID 32699268)
- [Acrolein co-treated with methacrylaldehyde co-treated with alpha-pinene co-treated with Ozone] results in decreased expression of KLF5 mRNA (PMID 32699268)
- [Air Pollutants results in increased abundance of [Acrolein co-treated with methacrylaldehyde co-treated with alpha-pinene co-treated with Ozone]] which results in decreased expression of KLF5 mRNA (PMID 32699268)
- [Acrolein co-treated with methacrylaldehyde co-treated with alpha-pinene co-treated with Ozone] results in decreased expression of KLF6 mRNA (PMID 32699268)
- [Air Pollutants results in increased abundance of [Acrolein co-treated with methacrylaldehyde co-treated with alpha-pinene co-treated with Ozone]] which results in decreased expression of KLF6 mRNA (PMID 32699268)
- [Acrolein co-treated with methacrylaldehyde co-treated with alpha-pinene co-treated with Ozone] results in increased oxidation of KLHDC4 mRNA (PMID 32699268)
- [Air Pollutants results in increased abundance of [Acrolein co-treated with methacrylaldehyde co-treated with alpha-pinene co-treated with Ozone]] which results in increased oxidation of KLHDC4 mRNA (PMID 32699268)
- [Acrolein co-treated with methacrylaldehyde co-treated with alpha-pinene co-treated with Ozone] results in decreased expression of KLHL13 mRNA (PMID 32699268)
- [Air Pollutants results in increased abundance of [Acrolein co-treated with methacrylaldehyde co-treated with alpha-pinene co-treated with Ozone]] which results in decreased expression of KLHL13 mRNA (PMID 32699268)
- [Acrolein co-treated with methacrylaldehyde co-treated with alpha-pinene co-treated with Ozone] results in decreased expression of and results in increased oxidation of KLHL21 mRNA (PMID 32699268)
- [Air Pollutants results in increased abundance of [Acrolein co-treated with methacrylaldehyde co-treated with alpha-pinene co-treated with Ozone]] which results in decreased expression of and results in increased oxidation of KLHL21 mRNA (PMID 32699268)
- [Acrolein co-treated with methacrylaldehyde co-treated with alpha-pinene co-treated with Ozone] results in increased expression of KLHL42 mRNA (PMID 32699268)
- [Air Pollutants results in increased abundance of [Acrolein co-treated with methacrylaldehyde co-treated with alpha-pinene co-treated with Ozone]] which results in increased expression of KLHL42 mRNA (PMID 32699268)
- [Acrolein co-treated with methacrylaldehyde co-treated with alpha-pinene co-treated with Ozone] results in increased oxidation of KMT5B mRNA (PMID 32699268)
- [Air Pollutants results in increased abundance of [Acrolein co-treated with methacrylaldehyde co-treated with alpha-pinene co-treated with Ozone]] which results in increased oxidation of KMT5B mRNA (PMID 32699268)
- [Acrolein co-treated with methacrylaldehyde co-treated with alpha-pinene co-treated with Ozone] results in increased oxidation of KNSTRN mRNA (PMID 32699268)
- [Air Pollutants results in increased abundance of [Acrolein co-treated with methacrylaldehyde co-treated with alpha-pinene co-treated with Ozone]] which results in increased oxidation of KNSTRN mRNA (PMID 32699268)
- [Acrolein co-treated with methacrylaldehyde co-treated with alpha-pinene co-treated with Ozone] results in increased oxidation of KPNB1 mRNA (PMID 32699268)
- [Air Pollutants results in increased abundance of [Acrolein co-treated with methacrylaldehyde co-treated with alpha-pinene co-treated with Ozone]] which results in increased oxidation of KPNB1 mRNA (PMID 32699268)
- [Acrolein co-treated with methacrylaldehyde co-treated with alpha-pinene co-treated with Ozone] results in decreased expression of KRI1 mRNA (PMID 32699268)
- [Air Pollutants results in increased abundance of [Acrolein co-treated with methacrylaldehyde co-treated with alpha-pinene co-treated with Ozone]] which results in decreased expression of KRI1 mRNA (PMID 32699268)
- [Acrolein co-treated with methacrylaldehyde co-treated with alpha-pinene co-treated with Ozone] results in increased expression of KRIT1 mRNA (PMID 32699268)
- [Air Pollutants results in increased abundance of [Acrolein co-treated with methacrylaldehyde co-treated with alpha-pinene co-treated with Ozone]] which results in increased expression of KRIT1 mRNA (PMID 32699268)
- [Acrolein co-treated with methacrylaldehyde co-treated with alpha-pinene co-treated with Ozone] affects the expression of KRT18 mRNA (PMID 32699268)
- [Air Pollutants results in increased abundance of [Acrolein co-treated with methacrylaldehyde co-treated with alpha-pinene co-treated with Ozone]] which affects the expression of KRT18 mRNA (PMID 32699268)
- [Acrolein co-treated with methacrylaldehyde co-treated with alpha-pinene co-treated with Ozone] results in increased oxidation of KRT5 mRNA (PMID 32699268)
- [Air Pollutants results in increased abundance of [Acrolein co-treated with methacrylaldehyde co-treated with alpha-pinene co-treated with Ozone]] which results in increased oxidation of KRT5 mRNA (PMID 32699268)
- [Acrolein co-treated with methacrylaldehyde co-treated with alpha-pinene co-treated with Ozone] results in increased oxidation of KRT7 mRNA (PMID 32699268)
- [Air Pollutants results in increased abundance of [Acrolein co-treated with methacrylaldehyde co-treated with alpha-pinene co-treated with Ozone]] which results in increased oxidation of KRT7 mRNA (PMID 32699268)
- [Acrolein co-treated with methacrylaldehyde co-treated with alpha-pinene co-treated with Ozone] results in decreased expression of KTN1 mRNA (PMID 32699268)
- [Air Pollutants results in increased abundance of [Acrolein co-treated with methacrylaldehyde co-treated with alpha-pinene co-treated with Ozone]] which results in decreased expression of KTN1 mRNA (PMID 32699268)
- [Acrolein co-treated with methacrylaldehyde co-treated with alpha-pinene co-treated with Ozone] results in increased oxidation of KXD1 mRNA (PMID 32699268)
- [Air Pollutants results in increased abundance of [Acrolein co-treated with methacrylaldehyde co-treated with alpha-pinene co-treated with Ozone]] which results in increased oxidation of KXD1 mRNA (PMID 32699268)
- [Acrolein co-treated with methacrylaldehyde co-treated with alpha-pinene co-treated with Ozone] results in increased oxidation of LAD1 mRNA (PMID 32699268)
- [Air Pollutants results in increased abundance of [Acrolein co-treated with methacrylaldehyde co-treated with alpha-pinene co-treated with Ozone]] which results in increased oxidation of LAD1 mRNA (PMID 32699268)
- [Acrolein co-treated with methacrylaldehyde co-treated with alpha-pinene co-treated with Ozone] results in decreased expression of and results in increased oxidation of LAMA3 mRNA (PMID 32699268)
- [Air Pollutants results in increased abundance of [Acrolein co-treated with methacrylaldehyde co-treated with alpha-pinene co-treated with Ozone]] which results in decreased expression of and results in increased oxidation of LAMA3 mRNA (PMID 32699268)
- [Acrolein co-treated with methacrylaldehyde co-treated with alpha-pinene co-treated with Ozone] results in decreased expression of LAMB1 mRNA (PMID 32699268)
- [Air Pollutants results in increased abundance of [Acrolein co-treated with methacrylaldehyde co-treated with alpha-pinene co-treated with Ozone]] which results in decreased expression of LAMB1 mRNA (PMID 32699268)
- [Acrolein co-treated with methacrylaldehyde co-treated with alpha-pinene co-treated with Ozone] results in increased oxidation of LAMB3 mRNA (PMID 32699268)
- [Air Pollutants results in increased abundance of [Acrolein co-treated with methacrylaldehyde co-treated with alpha-pinene co-treated with Ozone]] which results in increased oxidation of LAMB3 mRNA (PMID 32699268)
- [Acrolein co-treated with methacrylaldehyde co-treated with alpha-pinene co-treated with Ozone] results in increased expression of LARP4 mRNA (PMID 32699268)
- [Air Pollutants results in increased abundance of [Acrolein co-treated with methacrylaldehyde co-treated with alpha-pinene co-treated with Ozone]] which results in increased expression of LARP4 mRNA (PMID 32699268)
- [Acrolein co-treated with methacrylaldehyde co-treated with alpha-pinene co-treated with Ozone] results in decreased expression of LAT2 mRNA (PMID 32699268)
- [Air Pollutants results in increased abundance of [Acrolein co-treated with methacrylaldehyde co-treated with alpha-pinene co-treated with Ozone]] which results in decreased expression of LAT2 mRNA (PMID 32699268)
- [Acrolein co-treated with methacrylaldehyde co-treated with alpha-pinene co-treated with Ozone] results in increased expression of LBR mRNA (PMID 32699268)
- [Air Pollutants results in increased abundance of [Acrolein co-treated with methacrylaldehyde co-treated with alpha-pinene co-treated with Ozone]] which results in increased expression of LBR mRNA (PMID 32699268)
- [Acrolein co-treated with methacrylaldehyde co-treated with alpha-pinene co-treated with Ozone] results in increased oxidation of LCMT1 mRNA (PMID 32699268)
- [Air Pollutants results in increased abundance of [Acrolein co-treated with methacrylaldehyde co-treated with alpha-pinene co-treated with Ozone]] which results in increased oxidation of LCMT1 mRNA (PMID 32699268)
- [Acrolein co-treated with methacrylaldehyde co-treated with alpha-pinene co-treated with Ozone] results in decreased expression of LDLR mRNA (PMID 32699268)
- [Air Pollutants results in increased abundance of [Acrolein co-treated with methacrylaldehyde co-treated with alpha-pinene co-treated with Ozone]] which results in decreased expression of LDLR mRNA (PMID 32699268)
- [Acrolein co-treated with methacrylaldehyde co-treated with alpha-pinene co-treated with Ozone] results in increased expression of LENG8 mRNA (PMID 32699268)
- [Air Pollutants results in increased abundance of [Acrolein co-treated with methacrylaldehyde co-treated with alpha-pinene co-treated with Ozone]] which results in increased expression of LENG8 mRNA (PMID 32699268)
- [Acrolein co-treated with methacrylaldehyde co-treated with alpha-pinene co-treated with Ozone] results in increased expression of and results in increased oxidation of LEPR mRNA (PMID 32699268)
- [Air Pollutants results in increased abundance of [Acrolein co-treated with methacrylaldehyde co-treated with alpha-pinene co-treated with Ozone]] which results in increased expression of and results in increased oxidation of LEPR mRNA (PMID 32699268)
- [Acrolein co-treated with methacrylaldehyde co-treated with alpha-pinene co-treated with Ozone] results in increased expression of LEPROTL1 mRNA (PMID 32699268)
- [Air Pollutants results in increased abundance of [Acrolein co-treated with methacrylaldehyde co-treated with alpha-pinene co-treated with Ozone]] which results in increased expression of LEPROTL1 mRNA (PMID 32699268)
- [Acrolein co-treated with methacrylaldehyde co-treated with alpha-pinene co-treated with Ozone] affects the expression of LETMD1 mRNA (PMID 32699268)
- [Air Pollutants results in increased abundance of [Acrolein co-treated with methacrylaldehyde co-treated with alpha-pinene co-treated with Ozone]] which affects the expression of LETMD1 mRNA (PMID 32699268)
- [Acrolein co-treated with methacrylaldehyde co-treated with alpha-pinene co-treated with Ozone] results in increased oxidation of LGALS3BP mRNA (PMID 32699268)
- [Air Pollutants results in increased abundance of [Acrolein co-treated with methacrylaldehyde co-treated with alpha-pinene co-treated with Ozone]] which results in increased oxidation of LGALS3BP mRNA (PMID 32699268)
- [Acrolein co-treated with methacrylaldehyde co-treated with alpha-pinene co-treated with Ozone] results in decreased expression of LGALS8 mRNA (PMID 32699268)
- [Air Pollutants results in increased abundance of [Acrolein co-treated with methacrylaldehyde co-treated with alpha-pinene co-treated with Ozone]] which results in decreased expression of LGALS8 mRNA (PMID 32699268)
